MNXR148931: reaction in the MetaNetX namespace

Reaction: S-adenosyl-L-homocysteine + Histone N-methyl-L-arginine + H(+) = S-adenosyl-L-methionine + Histone L-arginine
Mass and charge balanced.

The same reaction in each source database:
- KEGG R04718: S-Adenosyl-L-methionine + Histone L-arginine <=> S-Adenosyl-L-homocysteine + Histone N(omega)-methyl-L-arginine
